Curated chemical-gene interactions, Comparative Toxicogenomics Database
Organism: Homo sapiens

The compound results in increased expression of mRNA:
- ABCB1, CYP3A4 (PMID 21141967)
- NR1I2 (PMID 21599020)

Interactions in context:
- the compound binds to and results in increased activity of NR1I2 protein (PMID 21141967)
- [the compound binds to and results in increased activity of NR1I2 protein] which results in decreased susceptibility to Trinitrobenzenesulfonic Acid (PMID 21599020)

Compound: cholan-2,3,24-tryl-2,3,24-trisulfate (MeSH C561233)
